EC 2.7.3.3: arginine kinase (BRENDA) (part 9 of 11)
Reaction: ATP + L-arginine = ADP + Nomega-phospho-L-arginine

pH range:
- 5-8.2 (pH 5.0: about 30% of maximal activity, pH 8.2: about 30% of maximal activity, ATP synthesis); Apis mellifera [Cheung 1973]
- 5.5-7.5 (pH 5.5: about 90% of maximal activity, pH 7.5: about 60% of maximal activity, synthesis of ATP); Sabella pavonina [Robin 1971]
- 5.5-8 (pH 5.5: about 90% of maximal activity, pH 8.0: about 70% of maximal activity, no activity at pH 5.0, synthesis of ATP); Penaeus japonicus, Portunus trituberculatus [Livera 1989]
- 5.6-7.5 (about 15% of maximal activity, pH 5.6: about 85% of maximal activity, pH 7.5: about 80% of maximal activity, synthesis of arginine and ATP); Penaeus aztecus [France 1997]
- 5.6-7.5 (pH 5.3); Penaeus aztecus [France 1997]
- 5.9-6.8 (pH 5.9: about 35% of maximal activity, pH 6.8: about 55% of maximal activity, synthesis of ATP, 20 mM phosphate buffer); Sthenoteuthis oualaniensis [Storey 1977]
- 6-10 (activity range, profile overview); Euphausia superba [Si 2014]
- 6.3-9 (pH 6.3: about 65% of maximal activity, pH 9.0: about 70% of maximal activity, synthesis of N-phospho-L-Arg); Apis mellifera [Cheung 1973]
- 6.5-7.3 (pH 6.5: about 45% of maximal activity, pH 9.0: about 45% of maximal activity, synthesis of ATP, 20 mM Tris-HCl buffer); Sthenoteuthis oualaniensis [Storey 1977]
- 7-10 (pH 7.0, about 30% of maximal activity, pH 10.0: about 35% of maximal activity, synthesis of N-phospho-L-arginine); Sabella pavonina [Robin 1971]
- 7-10.5 (pH 7.0: about 40% of maximal activity, pH 10.5: about 35% of maximal activity, synthesis direction of phosphoarginine and ADP); Locusta migratoria manilensis [Wu 2007b]
- 7.2-9 (pH 7.2: about 45% of maximal activity, pH 9.0: about 55% of maximal activity, synthesis of arginine phosphate and ADP); Penaeus aztecus [France 1997]
- 7.5-10; Macrobrachium rosenbergii [Arockiaraj 2011]
- 7.5-9 (about 50% of maximal activity at pH 7.5 and pH 9.0, synthesis of N-phospho-L-arginine, 20 mM Tris-HCl buffer); Sthenoteuthis oualaniensis [Storey 1977]
- 8-10 (pH 8.0: about 60% of maximal activity, pH 10.0: about 70% of maximal activity); Daphnia magna [Rao 2020]
- 8-10.5 (pH 8.0: about 60% of maximal activity, pH 10.0: about 70% of maximal activity, synthesis of N-phospho-L-Arg); Penaeus japonicus, Portunus trituberculatus [Livera 1989]

Temperature optimum:
- 20 °C (assay at); Euphausia superba [Fang 2014]
- 25 °C; Daphnia magna [Rao 2020]
- 25 °C (assay at); Tetrahymena pyriformis, Caenorhabditis elegans, Myzostoma cirriferum, Sulfurovum lithotrophicum, Corallium rubrum [Michibata 2014, Fraga 2015, Yano 2016, Suzuki 2013, Matsuo 2017]
- 28-37 °C (assay at); Trypanosoma brucei brucei [Voncken 2013]
- 30 °C; Locusta migratoria manilensis, Macrobrachium rosenbergii, Euphausia superba [Wu 2007a, Li 2006, Arockiaraj 2011, Si 2014]
- 30 °C (assay at); Teladorsagia circumcincta, Haemonchus contortus, Locusta migratoria manilensis, Polybetes pythagoricus [Umair 2013, Wu 2014, Laino 2017]
- 30 °C (in the process of forward reaction); Metapenaeus ensis [Wang 2009]
- 30 °C (synthesis direction of phosphoarginine and ADP); Locusta migratoria manilensis [Wu 2007b]
- 40 °C; Portunus trituberculatus [Livera 1989]
- 42 °C; Penaeus japonicus [Livera 1989]
- 45 °C (synthesis of ATP and synthesis of N-phospho-L-Arg); Apis mellifera [Cheung 1973]

Temperature range:
- 10-60 °C (10°C: about 40% of maximal activity, 60°C: about 40% of maximal activity); Portunus trituberculatus [Livera 1989]
- 10-60 °C (10°C: about 50% of maximal activity, 60°C: about 60% of maximal activity); Penaeus japonicus [Livera 1989]
- 10-70 °C (10°C: about 55% of maximal activity, 70°C: about 40% of maximal activity, synthesis direction of phosphoarginine and ADP); Locusta migratoria manilensis [Wu 2007b]
- 15-35 °C (activity profile, overview. The two isozymes AK1 and AK2 of Neocaridina denticulate show a marked difference in temperature dependence. The efficiency of AK2 decreases markedly with decreasing temperature, while that of AK1 does not decrease with decreasing temperature, suggesting that AK1 is a cold-adapted enzyme, attributable to the remarkable decrease inKiaARG with decreasing temperature, which enlarges its catalytic efficiency. AK1 is a psychrophilic enzyme); Neocaridina denticulata [Suzuki 2014]
- 15-35 °C (activity profile, overview. The two isozymes AK1 and AK2 of Neocaridina denticulate show a marked difference in temperature dependence. The efficiency of AK2 decreases markedly with decreasing temperature, while that of AK1 does not decrease with decreasing temperature. AK2 is a mesophilic enzyme); Neocaridina denticulata [Suzuki 2014]
- 20-50 °C; Macrobrachium rosenbergii [Arockiaraj 2011]
- 60 °C (activity range, 50% activity at 0°C and 52°C, profile overview); Euphausia superba [Si 2014]

pI:
- 4.2 (calculated from sequence); Sabellastarte spectabilis [Uda 2007]
- 4.9 (sequence calculation); Trypanosoma brucei [Ooi 2015]
- 5.64 (calculated from sequence); Frankliniella occidentalis [Dong 2019]
- 5.7; Paracentrotus lividus [Ratto 1988]
- 5.82 (theoretical value calculated from amino acid sequence); Trypanosoma brucei [Pereira 2002]
- 5.98 (sequence calculation); Amphibalanus amphitrite [Zhang 2016]
- 6.1 (calculated from amino acid sequence); Macrobrachium rosenbergii [Arockiaraj 2011]
- 6.21 (calculated from sequence of cDNA); Sabellastarte spectabilis [Uda 2007]
- 6.3; Locusta migratoria manilensis [Li 2006]
- 6.3 (2D-SDS-PAGE); Periplaneta americana [Sookrung 2006]
- 6.3 (recombinant enzyme, isoelectric focusing); Scylla serrata [Shen 2011]
- 6.5 (isoelectric focusing); Apostichopus japonicus, Procambarus clarkii [Guo 2003, Chen 2013]
- 6.5 (native enzyme, isoelectric focusing); Scylla serrata [Shen 2011]
- 6.7 (calculated from sequence); Abyssogena kaikoi [Uda 2008]
- 7 (theoretical value calculated from amino acid sequence); Trypanosoma cruzi [Pereira 2000]
- 7.1 (calculated from amino acid sequence); Ascaris suum [Nagataki 2012]
- 7.2 (calculated from sequence); Sabellastarte spectabilis [Uda 2007]
- 7.8; Molpadia arenicola [Seals 1988]
- 8.28 (calculated from sequence); Toxocara canis [Wickramasinghe 2007]
- 8.38 (calculated from sequence of cDNA); Toxocara canis [Wickramasinghe 2007]
- Mizuhopecten yessoensis calculated from sequence, PyAK2 5.83 Mizuhopecten yessoensis calculated from sequence, PyAK1 6.57 Mizuhopecten yessoensis calculated from sequence, PyAK3 6.68 Mizuhopecten yessoensis calculated from sequence, PyAK4 7.15; Mizuhopecten yessoensis [Yang 2020]

pH stability:
- 10-11 (at pH 10.0, the relative activity is slightly reduced, in the pH range of 1010.5, the relative activity decreases by almost 60% and above pH 11.0 the enzyme fully loses activity); Penaeus chinensis [Liu 2006]
- 11-13 (pH 11.0 is required to cause the complete loss of AK activity of the alkaline unfolded enzyme, the high pH denatured enzyme has some residual secondary and tertiary structure even at pH 13); Penaeus chinensis [Liu 2006]
- 4-8 (crayfish arginine kinase is stable at pH 4.0-8.0); Procambarus clarkii [Chen 2013]
- 5.1 (25°C, 15 min, 70% loss of activity); Homarus gammarus [Virden 1965]
- 5.4 (25°C, 15 min, 20% loss of activity); Homarus gammarus [Virden 1965]
- 6-9.1 (25°C, 15 min, stable); Homarus gammarus [Virden 1965]
- 8.5 (30°C, 3 h, stable); Homarus gammarus [Virden 1965]
- 9-10 (the enzyme displays no obvious change when the pH value is below 9.0, but the original band of the enzyme is faint and the degraded fragments of the enzyme are observed when it is incubated at pH 9.5 and 10.0 for 1 h); Amphioctopus fangsiao [Shen 2012]

Thermal stability:
- thermal denaturation directly induced ESAK aggregation, glycine, proline and glycerol not only prevent enzyme ESAK from inactivation and unfolding but also inhibit aggregation by stabilizing the enzyme conformation. Evaluation of the inactivation kinetics and rate constants, calculation of the transition free energy; Euphausia superba [Fang 2014]
- unstable to heat; Molpadia arenicola, Phormia regina [Seals 1988, Baker 1976]
- 20 °C (10 min, stable up to); Penaeus japonicus, Portunus trituberculatus [Livera 1989]
- 25 °C (10 min, inactivation above); Penaeus japonicus, Portunus trituberculatus [Livera 1989]
- 30 °C (10 min, wild-type enzyme, and mutant enzymes P272D, P272G and P272R are stable); Locusta migratoria manilensis [Wu 2008b]
- 30 °C (pH 8.5, 3 h, stable); Homarus gammarus [Virden 1965]
- 30-40 °C (the enzyme is relatively stable below 30°C, but the original bands become faint and the bands of aggregated enzyme (above 70 kDa) appear when the temperature is above 40°C); Amphioctopus fangsiao [Shen 2012]
- 30-44 °C (stable at, crayfish arginine kinase easily forms aggregates at temperatures above 44°C); Procambarus clarkii [Chen 2013]
- 35 °C (10 min, stable); Paracentrotus lividus [Ratto 1988]
- 40 °C (10 min, 100 mM Tris-HCl buffer, pH 8.0, 15% loss of activity. 10 min, 100 mM Tris-HCl buffer, pH 7.0, 16% loss of activity); Penaeus japonicus [Livera 1989]
- 40 °C (10 min, 100 mM Tris-HCl buffer, pH 8.0, 34% loss of activity. 10 min, 100 mM Tris-HCl buffer, pH 7.0, 46% loss of activity); Portunus trituberculatus [Livera 1989]
- 40 °C (10 min, 21% loss of activity); Paracentrotus lividus [Ratto 1988]
- 40 °C (10 min, wild-type enzyme loses about 10% of its activity, mutant enzyme P272D loses about 30% of its activity, mutant enzyme P272G loses about 25% of its activity and mutant enzyme P272R loses about 35% of its activity); Locusta migratoria manilensis [Wu 2008b]
- 45 °C (10 min, stable up to); Drosophila melanogaster [Wallimann 1973]
- 45 °C (inactivation); Paracentrotus lividus [Ratto 1988]
- 45-65 °C (the wild type enzyme can retain its activity well at temperatures lower than 48°C, and then its activity shows a steep decrease from 45 to 60°C and completely loses its activity at temperatures above 65°C. The melting temperature is at about 56°C); Locusta migratoria manilensis [Wu 2012]
- 45-65 °C (the wild type enzyme retains its activity well at temperatures lower than 48°C, and then its activity shows a steep decrease from 45 to 60°C and completely loses its activity at temperatures above 65°C); Locusta migratoria manilensis [Li 2013]
- 46-60 °C (the activity of wild type enzyme changes a little after heat treatment for 10 min at temperatures below 45°C. A steep decrease of activity is observed after 10 min between 45 and 60°C, and a complete loss of activity occurs above 65°C. The midpoint of thermal inactivation of wild type enzyme is at about 52°C); Apostichopus japonicus [Wu 2011]
- 5-50 °C (purified enzyme, activity is relatively stable from 5°C to 23°C, but decreases rapidly from 25°C to 40°C. The activity is almost abolished at 50°C, half -life at 31.88°C); Euphausia superba [Fang 2014]
- 50 °C (10 min, 50% loss of activity); Periplaneta americana [Brown 2004a]
- 50 °C (10 min, wild-type enzyme loses about 40% of its activity, mutant enzyme P272D loses about 90% of its activity, mutant enzyme P272G loses about 85% of its activity and mutant enzyme P272R loses about 90% of its activity); Locusta migratoria manilensis [Wu 2008b]
- 55 °C (10 min, complete loss of activity); Drosophila melanogaster [Wallimann 1973]

Stability:
- more stable in 100 mM Tris-HCl buffer at pH 8.0 than in 100 mM phosphate buffer at pH 7.0; Penaeus japonicus, Portunus trituberculatus [Livera 1989]
- protective effects of osmolytes on the thermal denaturation and aggregation of arginine kinase from Euphausia superba: when the concentration of glycine, proline and glycerol increases, the relative activation is significantly enhanced, while the aggregation of the enzyme during thermal denaturation is decreased. The presence of these three osmolytes significantly decreases the tertiary structural changes of enzyme ESAK; Euphausia superba [Fang 2014]
- reversible inactivation by treatment with 8 M urea, reactivation is promoted by thiols and inhibited by divalent metal ions; Homarus americanus [Blethen 1967]
- stable to repeated freezing/thawing; Homarus gammarus [Virden 1965]
- the N-terminal of arginine kinase plays an important role in maintaining the conformational stability and catalytic function of the enzyme; Apostichopus japonicus [Liu 2008]
- the substrate-bound structure of the two-domain enzyme is stabilized by the bond between H60 and D197; Corbicula japonica, Solen strictus [Suzuki 2002]
- the unfolding transition curves of mutations P272R and P272G are almost identical to wild-type enzyme for all conditions at GdnHCl concentrations varying from 0.1 to 6 M; Locusta migratoria manilensis [Wu 2008b]

Storage:
- -20°C, 10 mM Tris-HCl buffer, pH 8.5, activity gradually decreases, but can be restored by addition of 1 mM 2-mercaptoethanol; Penaeus japonicus, Portunus trituberculatus [Livera 1989]
- -80°C, several months; Paracentrotus lividus [Ratto 1988]
- 0°C, purified enzyme on ice, 24 h, 75% loss of activity; Myxococcus xanthus [Bragg 2012]
- 4°C or -10°C, at least 3 months; Homarus gammarus [Virden 1965]
- 4°C, 3 months, 68% loss of activity; Musca domestica [Rockstein 1972]
- 4°C, slow loss of activity during prolonged storage, can partially be reactivated by addition of 0.1% w/v 2-mercaptoethanol; Manduca sexta [Rosenthal 1977]
- refrigerated, 80% saturated ammonium sulfate, 20 mM L-Arg, 100 mM 2-mercaptoethanol, pH 7.0. 50% loss of activity in 8-10 days; Sabella pavonina [Robin 1971]

Organic solvents:
- DMSO (prevents arginine kinase unfolding and inactivation that is due to a guanidine hydrochloride denaturant by reducing the inactivation rate constants, increasing the transition free energy changes and increasing the value for the midpoint of denaturation); Locusta migratoria manilensis [Xia 2007]
- Glycerol (prevents arginine kinase unfolding and inactivation that is due to a guanidine hydrochloride denaturant by reducing the inactivation rate constants, increasing the transition free energy changes and increasing the value for the midpoint of denaturation); Locusta migratoria manilensis [Xia 2007]
- guanidine-HCl (2.0 M guanidine hydrochloride results in almost complete unfolding of arginine kinase. When adding the osmolytes (Pro, sucrose, DMSO, glycerol) to the unfolding system, 2.0 M guanidine hydrochloride only brings about a partial red shift compared to the samples without osmolyte. Osmolytes stabilize the arginine kinase conformation against guanidine hydrochloride in a concentration-dependent manner); Locusta migratoria manilensis [Xia 2007]

Crystal structure:
- crystal structures of mutant enzymes E314D at 1.9 A and E225Q at 2.8 A resolution shows that the precise alignment of substrates is subtly distorted; Limulus polyphemus [Pruett 2003]
- hanging drop method, structure of ligand-free TcAK is determined by molecular replacement methods and refined at 1.9 A resolution; Trypanosoma cruzi [Fernandez 2007]
- hanging drop vapor diffusion method at 20°C. The crystal structure of H284A displays several structural changes, including the alteration of D324, a hydrogen-bonding network around H284, and the disruption of pi-stacking between the imidazole group of the H284 residue and the adenine ring of ATP; Daphnia magna [Rao 2020]
- hanging drop vapour diffusion method using 2.5 M ammonium sulfate, and 0.1 M Tris-HCl, pH 7.5; Trypanosoma cruzi [Fernandez 2007]
- hanging drop vapour diffusion method, the crystallographic structure of the alanine mutant at 2.3 A resolution, determined as a transition state analogue complex with arginine, nitrate, and MgADP2-, is nearly identical to wild type structure; Pleocyemata sp. [Gattis 2004]
- homology modeling and docking of inhibitors N-[2-(1H-imidazol-4-yl)ethyl]-3-[1-(2-methoxyethyl)indol-3-yl]propanamide, 5,7-dihydroxy-2-phenyl-6,8-bis(1-piperidylmethyl)chromen-4-one, (2S)-2-[[2-[[(2R)-2-[(2-phenoxyacetyl)amino]-3-phenylpropanoyl]amino]acetyl]amino]propanoic acid and 4-[[4-(1,3-benzodioxol-5-ylmethyl)piperazin-1-yl]methyl]-6,8-dimethyl-chromen-2-one. All inhibitors bind in the substrate binding pocket, all complexes maintain similar potential energy and are stable; Spodoptera exigua, Helicoverpa armigera, Aphis gossypii [Sakthivel 2019]
- in complex with L-ornithine, L-citrulline, imino-L-ornithine, and D-arginine, hanging drop vapor diffusion method, using 26% (w/v) PEG 6000, 50 mM HEPES, and 100 mM MgCl2 at a pH of 8.0; Limulus polyphemus [Clark 2012]
- polyethylene glycol precipitation of recombinant enzyme. Crystallization as a transition state analog; Limulus polyphemus [Zhou 1997]
- purified arginine kinase in binary complex with arginine and in a ternary transition state analogue complex, mixing of 20 mg/ml protein in 10 mM Tris-HCl, pH 8.0, and 1 mM DTT, with with 4 mM L-arginine, 0.001 ml of the solution is then mixed with 0.001 ml of crystallization solution containing 0.2 M sodium acetate, 0.1 M sodium cacodylate, pH 6.5, and 30% w/v PEG 8000, 16°C, 3 weeks. For the ternary complex, the enzyme is cocrystallized with ADP 16 mM, MgCl2 20 mM, L-arginine 40 mM, and NaNO3 75 mM, X-ray diffraction structure determination and analysis at 1.6-1.9 A resolution; Penaeus vannamei [Lopez-Zavala 2013]
- vapor-diffusion method, the apoenzyme and enzyme bound to arginine, both in the open conformation with the active site lid (residues 310-320) completely disordered. The guanidino group binding site in the apo structure appears to be organized to accept the arginine substrate; Polybetes pythagoricus [Laino 2017]

References:
[Livera 1989] Livera, W.C.D.; Shimizu, C. Comparison and characterization of arginine kinases purified from the prawn Penaeus japonicus (Kurumaebi) and the swimming crab Portunus trituberculatus (1989), Agric. Biol. Chem., 53, 2377-2386.
[Ratto 1988] Ratto, A.; Christen, R. Purification and characterization of arginine kinase from sea-urchin eggs (1988), Eur. J. Biochem., 173, 667-674.
[Storey 1977] Storey, K.B. Purification and characterization of arginine kinase from the mantle muscle of the squid, Symplectoteuthis oualaniensis. Role of the phosphagen/phosphagen kinase system in a highly aerobic muscle (1977), Arch. Biochem. Biophys., 179, 518-526.
[Rosenthal 1977] Rosenthal, G.A.; Dahlman, D.L.; Robinson, G.W. L-Arginine kinase from tobacco hornworm, Manduca sexta (L.). Purification, properties, and interaction with L-canavanine (1977), J. Biol. Chem., 252, 3679-3683.
[Cheung 1973] Cheung, A.C. Kinetic properties of arginine phosphokinase from honeybees, Apis mellifera L. (Hymenoptera, Apidae) (1973), Arch. Biochem. Biophys., 154, 28-39.
[Wallimann 1973] Wallimann, T.; Eppenberger, H.M. Properties of arginine kinase from Drosophila melanogaster (1973), Eur. J. Biochem., 38, 180-184.
[Virden 1965] Virden, R.; Watts, D.C.; Baldwin, E. Adenosine 5‘-triphosphate-arginine phosphotransferase from Lobster muscle: purification and properties (1965), Biochem. J., 94, 536-544.
[Seals 1988] Seals, J.D.; Grossman, S.H. Purification and characterization of arginine kinase from the sea cucumber caudina arenicola (1988), Comp. Biochem. Physiol. B, 89, 701-707.
[Baker 1976] Baker, G.T. Purification and some properties of arginine phosphokinase from the blow fly, Phormia regina (1976), Insect Biochem., 6, 449-456.
[Rockstein 1972] Rockstein, M.; Kumar, S.S. Arginine kinase from the housefly, Musca domestica. Purification and properties (1972), Insect Biochem., 2, 344-352.
[Blethen 1967] Blethen, S.L.; Kaplan, N.O. Purification of arginine kinase from lobster and a study of some factors affecting its reactivation (1967), Biochemistry, 6, 1413-1420.
[Robin 1971] Robin, Y.; Klotz, C.; van Thoai, N. Unspecific arginine kinase of molecular weight 150000 (1971), Eur. J. Biochem., 21, 170-178.
[Pereira 2002] Pereira, C.A.; Alonso, G.D.; Torres, H.N.; Flawia, M.M. Arginine kinase: a common feature for management of energy reserves in African and American flagellated trypanosomatids (2002), J. Eukaryot. Microbiol., 49, 82-85.
[Zhou 1997] Zhou, G.; Parthasarathy, G.; Somasundaram, T.; Ables, A.; Roy, L.; Strong, S.J.; Ellington, W.R.; Chapman, M.S. Expression, purification from inclusion bodies, and crystal characterization of a transition state analog complex of arginine kinase: a model for studying phosphagen kinases (1997), Protein Sci., 6, 444-449.
[France 1997] France, R.M.; Sellers, D.S.; Grossman, S.H. Purification, characterization, and hydrodynamic properties of arginine kinase from gulf shrimp (Penaeus aztecus) (1997), Arch. Biochem. Biophys., 345, 73-78.
[Suzuki 2002] Suzuki, T.; Sugimura, N.; Taniguchi, T.; Unemi, Y.; Murata, T.; Hayashida, M.; Yokouchi, K.; Uda, K.; Furukohri, T. Two-domain arginine kinases from the clams Solen strictus and Corbicula japonica: exceptional amino acid replacement of the functionally important D62 by G (2002), Int. J. Biochem. Cell Biol., 34, 1221-1229.
[Guo 2003] Guo, S.Y.; Guo, Z.; Guo, Q.; Chen, B.Y.; Wang, X.C. Expression, purification, and characterization of arginine kinase from the sea cucumber Stichopus japonicus (2003), Protein Expr. Purif., 29, 230-234.
[Pereira 2000] Pereira, C.A.; Alonso, G.D.; Paveto, M.C.; Iribarren, A.; Cabanas, M.L.; Torres, H.N.; Flawia, M.M. Trypanosoma cruzi arginine kinase characterization and cloning. A novel energetic pathway in protozoan parasites (2000), J. Biol. Chem., 275, 1495-1501.
[Brown 2004a] Brown, A.E.; France, R.M.; Grossman, S.H. Purification and characterization of arginine kinase from the American cockroach (Periplaneta americana) (2004), Arch. Insect Biochem. Physiol., 56, 51-60.
[Gattis 2004] Gattis, J.L.; Ruben, E.; Fenley, M.O.; Ellington, W.R.; Chapman, M.S. The active site cysteine of arginine kinase: structural and functional analysis of partially active mutants (2004), Biochemistry, 43, 8680-8689.
[Pruett 2003] Pruett, P.S.; Azzi, A.; Clark, S.A.; Yousef, M.S.; Gattis, J.L.; Somasundaram, T.; Ellington, W.R.; Chapman, M.S. The putative catalytic bases have, at most, an accessory role in the mechanism of arginine kinase (2003), J. Biol. Chem., 278, 26952-26957.
[Wu 2007a] Wu, Q.Y.; Li, F.; Zhu, W.J.; Wang, X.Y. Cloning, expression, purification, and characterization of arginine kinase from Locusta migratoria manilensis (2007), Comp. Biochem. Physiol. B Biochem. Mol. Biol., 148, 355-362.
[Sookrung 2006] Sookrung, N.; Chaicumpa, W.; Tungtrongchitr, A.; Vichyanond, P.; Bunnag, C.; Ramasoota, P.; Tongtawe, P.; Sakolvaree, Y.; Tapchaisri, P. Periplaneta americana arginine kinase as a major cockroach allergen among Thai patients with major cockroach allergies (2006), Environ. Health Perspect., 114, 875-880.
[Wickramasinghe 2007] Wickramasinghe, S.; Uda, K.; Nagataki, M.; Yatawara, L.; Rajapakse, R.P.; Watanabe, Y.; Suzuki, T.; Agatsuma, T. Toxocara canis: molecular cloning, characterization, expression and comparison of the kinetics of cDNA-derived arginine kinase (2007), Exp. Parasitol., 117, 124-132.
[Liu 2006] Liu, W.Q.; Rao, X.M.; Yu, Z.H. Alkaline unfolding and salt-induced folding of arginine kinase from shrimp Feneropenaeus chinensis under high pH conditions (2006), Int. J. Biol. Macromol., 38, 211-215.
[Xia 2007] Xia, Y.; Park, Y.D.; Mu, H.; Zhou, H.M.; Wang, X.Y.; Meng, F.G. The protective effects of osmolytes on arginine kinase unfolding and aggregation (2007), Int. J. Biol. Macromol., 40, 437-443.
[Uda 2007] Uda, K.; Suzuki, T. A novel arginine kinase with substrate specificity towards D-arginine (2007), Protein J., 26, 281-291.
[Li 2006] Li, M.; Wang, X.Y.; Bai, J.G. Purification and characterization of arginine kinase from locust (2006), Protein Pept. Lett., 13, 405-410.
[Fernandez 2007] Fernandez, P.; Haouz, A.; Pereira, C.A.; Aguilar, C.; Alzari, P.M. The crystal structure of Trypanosoma cruzi arginine kinase (2007), Proteins Struct. Funct. Bioinform., 69, 209-212.
[Wu 2007b] Wu, Q.; Li, F.; Zhu, W.; Wang, X. Cloning, expression, purification, and characterization of arginine kinase from Locusta migratoria manilensis (2007), Comp. Biochem. Physiol. B, 148B, 355-362.
[Uda 2008] Uda, K.; Yamamoto, K.; Iwasaki, N.; Iwai, M.; Fujikura, K.; Ellington, W.R.; Suzuki, T. Two-domain arginine kinase from the deep-sea clam Calyptogena kaikoi - evidence of two active domains (2008), Comp. Biochem. Physiol. B, 151, 176-182.
[Liu 2008] Liu, T.T.; Wang, X.C. Effects of N-terminal deletion mutation on arginine kinase from the sea cucumber Stichopus japonicus (2008), Int. J. Biol. Macromol., 42, 68-74.
[Wu 2008b] Wu, Q.Y.; Li, F.; Wang, X.Y. Evidence that the amino acid residue P272 of arginine kinase is involved in its activity, structure and stability (2008), Int. J. Biol. Macromol., 43, 367-372.
[Wang 2009] Wang, J.S.; Zheng, Z.L.; Lei, J.; Pan, J.C.; Zou, G.L. Cloning, expression, characterization and phylogenetic analysis of arginine kinase from greasyback shrimp (Metapenaeus ensis) (2009), Comp. Biochem. Physiol. B, 153, 268-274.
[Wu 2011] Wu, Q.Y.; Li, F.; Wang, X.Y.; Chen, Z.J. Impact of inter-subunit interactions on the dimeric arginine kinase activity and structural stability (2011), Arch. Biochem. Biophys., 512, 61-68.
[Clark 2012] Clark, S.A.; Davulcu, O.; Chapman, M.S. Crystal structures of arginine kinase in complex with ADP, nitrate, and various phosphagen analogs (2012), Biochem. Biophys. Res. Commun., 427, 212-217.
[Arockiaraj 2011] Arockiaraj, J.; Vanaraja, P.; Easwvaran, S.; Singh, A.; Alinejaid, T.; Othman, R.Y.; Bhassu, S. Gene profiling and characterization of arginine kinase-1 (MrAK-1) from freshwater giant prawn (Macrobrachium rosenbergii) (2011), Fish Shellfish Immunol., 31, 81-89.
[Wu 2012] Wu, Q.Y.; Li, F.; Wang, X.Y.; Xu, K.L. Evidence that the amino acid residue Ile121 is involved in arginine kinase activity and structural stability (2012), Int. J. Biol. Macromol., 51, 369-377.
[Li 2013] Li, F.; Wu, Q.Y.; Wang, X.Y. The amino acid residue L113 is involved in arginine kinase activity and structural stability (2013), Int. J. Biol. Macromol., 52, 198-205.
[Shen 2012] Shen, H.W.; Cao, M.J.; Cai, Q.F.; Ruan, M.M.; Mao, H.Y.; Su, W.J.; Liu, G.M. Purification, cloning, and immunological characterization of arginine kinase, a novel allergen of Octopus fangsiao (2012), J. Agric. Food Chem., 60, 2190-2199.
[Bragg 2012] Bragg, J.; Rajkovic, A.; Anderson, C.; Curtis, R.; Van Houten, J.; Begres, B.; Naples, C.; Snider, M.; Fraga, D.; Singer, M. Identification and characterization of a putative arginine kinase homolog from Myxococcus xanthus required for fruiting body formation and cell differentiation (2012), J. Bacteriol., 194, 2668-2676.
[Nagataki 2012] Nagataki, M.; Uda, K.; Jarilla, B.R.; Tokuhiro, S.; Wickramasinghe, S.; Suzuki, T.; Blair, D.; Agatsuma, T. Molecular and catalytic properties of an arginine kinase from the nematode Ascaris suum (2012), J. Helminthol., 86, 276-286.
[Shen 2011] Shen, Y.; Cao, M.J.; Cai, Q.F.; Su, W.J.; Yu, H.L.; Ruan, W.W.; Liu, G.M. Purification, cloning, expression and immunological analysis of Scylla serrata arginine kinase, the crab allergen (2011), J. Sci. Food Agric., 91, 1326-1335.
[Michibata 2014] Michibata, J.; Okazaki, N.; Motomura, S.; Uda, K.; Fujiwara, S.; Suzuki, T. Two arginine kinases of Tetrahymena pyriformis: characterization and localization (2014), Comp. Biochem. Physiol. B, 171, 34-41.
[Fraga 2015] Fraga, D.; Aryal, M.; Hall, J.E.; Rae, E.; Snider, M. Characterization of the arginine kinase isoforms in Caenorhabditis elegans (2015), Comp. Biochem. Physiol. B, 187, 85-101.
[Yano 2016] Yano, D.; Mimura, S.; Uda, K.; Suzuki, T. Arginine kinase from Myzostoma cirriferum, a basal member of annelids (2016), Comp. Biochem. Physiol. B, 198, 73-78.
[Umair 2013] Umair, S.; Knight, J.S.; Bland, R.J.; Simpson, H.V. Molecular and biochemical characterisation of arginine kinases in Haemonchus contortus and Teladorsagia circumcincta (2013), Exp. Parasitol., 134, 362-367.
[Chen 2013] Chen, H.L.; Mao, H.Y.; Cao, M.J.; Cai, Q.F.; Su, W.J.; Zhang, Y.X.; Liu, G.M. Purification, physicochemical and immunological characterization of arginine kinase, an allergen of crayfish (Procambarus clarkii) (2013), Food Chem. Toxicol., 62, 475-484.
[Suzuki 2013] Suzuki, T.; Soga, S.; Inoue, M.; Uda, K. Characterization and origin of bacterial arginine kinases (2013), Int. J. Biol. Macromol., 57, 273-277.
[Wu 2014] Wu, Q.Y.; Guo, H.Y.; Geng, H.L.; Ru, B.M.; Cao, J.; Chen, C.; Zeng, L.Y.; Wang, X.Y.; Li, F.; Xu, K.L. T273 plays an important role in the activity and structural stability of arginine kinase (2014), Int. J. Biol. Macromol., 63, 21-28.
[Si 2014] Si, Y.X.; Song, J.J.; Fang, N.Y.; Wang, W.; Wang, Z.J.; Yang, J.M.; Qian, G.Y.; Yin, S.J.; Park, Y.D. Purification, characterization, and unfolding studies of arginine kinase from Antarctic krill (2014), Int. J. Biol. Macromol., 67, 426-432.
[Suzuki 2014] Suzuki, T.; Kanou, Y. Two distinct arginine kinases in Neocaridina denticulate: psychrophilic and mesophilic enzymes (2014), Int. J. Biol. Macromol., 67, 433-438.
[Lopez-Zavala 2013] Lopez-Zavala, A.A.; Garcia-Orozco, K.D.; Carrasco-Miranda, J.S.; Sugich-Miranda, R.; Velazquez-Contreras, E.F.; Criscitiello, M.F.; Brieba, L.G.; Rudino-Pinera, E.; Sotelo-Mundo, R.R. Crystal structure of shrimp arginine kinase in binary complex with arginine-a molecular view of the phosphagen precursor binding to the enzyme (2013), J. Bioenerg. Biomembr., 45, 511-518.
[Zhang 2016] Zhang, G.; Yan, G.; Yang, X.; Wong, Y.; Sun, J.; Zhang, Y.; He, L.; Xu, Y.; Qian, P. Characterization of arginine kinase in the barnacle Amphibalanus amphitrite and its role in the larval settlement (2016), J. Exp. Zool. B, 326, 237-249.
[Ooi 2015] Ooi, C.P.; Rotureau, B.; Gribaldo, S.; Georgikou, C.; Julkowska, D.; Blisnick, T.; Perrot, S.; Subota, I.; Bastin, P. The flagellar arginine kinase in Trypanosoma brucei is important for infection in tsetse flies (2015), PLoS ONE, 10, e0133676.
[Voncken 2013] Voncken, F.; Gao, F.; Wadforth, C.; Harley, M.; Colasante, C. The phosphoarginine energy-buffering system of Trypanosoma brucei involves multiple arginine kinase isoforms with different subcellular locations (2013), PLoS ONE, 8, e65908.
[Fang 2014] Fang, N.; Lee, J.; Yin, S.; Wang, W.; Wang, Z.; Yang, J.; Qian, G.; Si, Y.; Park, Y. Effects of osmolytes on arginine kinase from Euphausia superba: A study on thermal denaturation and aggregation (2014), Process Biochem., 49, 936-947.
[Yang 2020] Yang, Z.; Huang, X.; Liao, H.; Zhang, Z.; Sun, F.; Kou, S.; Bao, Z. Structure and functional analysis reveal an important regulated role of arginine kinase in Patinopecten yessoensis under low pH stress (2020), Aquat. Toxicol., 222, 105452 .
[Dong 2019] Dong, F.; Zhang, N.; Xie, Z.; Meng, X.; Qian, K.; Ji, C.; Lu, M.; Du, Y.; Wang, J. Characterization and in vitro expression of arginine kinase gene in the invasive western flower thrips, Frankliniella occidentalis (2019), Comp. Biochem. Physiol. B, 229, 51-57 .
[Sakthivel 2019] Sakthivel, S.; Habeeb, S.K.M.; Raman, C. Screening of broad spectrum natural pesticides against conserved target arginine kinase in cotton pests by molecular modeling (2019), J. Biomol. Struct. Dyn., 37, 1022-1042 .
[Rao 2020] Rao, Z.; Kim, S.Y.; Li, X.; Kim, D.S.; Kim, Y.J.; Park, J.H. Insight into structural aspects of histidine 284 of Daphnia magna arginine kinase (2020), Mol. Cells, 43, 784-792 .
[Laino 2017] Laino, A.; Lopez-Zavala, A.A.; Garcia-Orozco, K.D.; Carrasco-Miranda, J.S.; Santana, M.; Stojanoff, V.; Sotelo-Mundo, R.R.; Garcia, C.F. Biochemical and structural characterization of a novel arginine kinase from the spider Polybetes pythagoricus (2017), PeerJ, 5, e3787 .
[Matsuo 2017] Matsuo, T.; Yano, D.; Uda, K.; Iwasaki, N.; Suzuki, T. Arginine kinases from the precious corals Corallium rubrum and Paracorallium japonicum presence of two distinct arginine kinase gene lineages in Cnidarians (2017), Protein J., 36, 502-512 .